A KEGG ortholog group

## Functional classification
  KEGG Orthology (KO) > Brite Hierarchies > Protein families: signaling and cellular processes > Domain-containing proteins not elsewhere classified
  Domain-containing proteins not elsewhere classified > Src homology (SH) domain-containing proteins > Other SH2 and SH3-containing proteins

Name of this ortholog: sorbin and SH3 domain-containing protein 2
KEGG ortholog K23708
Symbol: SORBS2

## Genes in model organisms
  Homo sapiens (human): SORBS2
  Mus musculus (house mouse): Sorbs2
  Rattus norvegicus (rat): Sorbs2
  Danio rerio (zebrafish): sorbs2b, sorbs2a

## Cross-references
  GO: 0008093

## References
  Wang B et al. ArgBP2, a multiple Src homology 3 domain-containing, Arg/Abl-interacting protein, is phosphorylated in v-Abl-transformed cells and localized in stress fibers and cardiocyte Z-disks. J Biol Chem 272:17542-50 (1997) PMID:9211900
